Pathway figure: AMPK/mTOR Signaling Pathway in Anticancer Activity of Metformin
Paper: The Role of AMPK/mTOR Signaling Pathway in Anticancer Activity of Metformin. Nikola CHOMANICOVA, et al. Physiol Res. 2021 Aug;70(4):501-508. PMC8820546, F2
Text mining of the figure suggests these Homo sapiens genes: CCND1, ATM, BAX, RHEB, TSC1, TSC2, IGF1

Caption: The role of MTF in metabolism and cancer process through AMPK/mTOR signaling pathway. AMPK activation inhibits mTORC1, leading to decreasing of cell growth, angiogenesis and Warburg effect, and increasing of apoptosis. ATP adenosine-triphosphate, AMP adenosine-monophosphate, ATM ataxia telangiectasia mutated, LKB1 liver kinase B1, AMPK adenosine-monophosphate-activated protein kinase, HMG-CoA β-Hydroxy β-methylglutaryl-coenzyme-A, IGF-1 insulin-like growth factor 1, IGF-R insulin-like growth factor receptor, PI3K phosphatidylinositol-3-kinase, Akt protein kinase B, mTORC1 mammalian target of rapamycin complex 1, TSC1,2 tuberous sclerosis complex 1,2, Rheb Ras homolog enriched in brain, RAPTOR regulatory-associated protein of mTOR, mTOR mammalian target of rapamycin, p53 tumor suppressor protein, p70S6K p70S6 kinase, HIF-1α hypoxia-inducible factor 1α, VEGF vascular endothelial growth factor, BAX BCL-2 associated X protein.
